ModelSEED biochemistry: EC 1.5.1 (part 1 of 2)

150 reactions.

R01937 (rxn01421): H2O + NADH + H+ + o-Aminomuconate => NAD + NH3 + 2-Oxoadipate. EC 1.5.1.-; KEGG R01937; MetaCyc 2-AMINOMUCONATE-REDUCTASE-RXN
R01938 (rxn01422): H2O + NADPH + H+ + o-Aminomuconate => NADP + NH3 + 2-Oxoadipate. EC 1.5.1.-; KEGG R01938; BiGG U56; also called Hypothetical enzyme
FMNH2:NAD+ oxidoreductase (rxn03974): NAD + FMNH2 <=> NADH + FMN + H+. EC 1.5.1.-, 1.5.1.29, 1.5.1.39, 1.5.1.41, 1.5.1.42; KEGG R05705; MetaCyc FMNREDUCT-RXN, RXN-9510; BiGG FMNRx; Rhea 21620, 21621, 21622, 21623; also called FMN reductase; FMN reductase (NADH); NADH-FMN reductase; NADH-dependent FMN reductase
FMNH2:NADP+ oxidoreductase (rxn03975): NADP + FMNH2 <=> NADPH + FMN + H+. EC 1.5.1.-, 1.5.1.29, 1.5.1.38, 1.5.1.39; KEGG R05706; MetaCyc FMNREDUCT-RXN, RXN-12444; BiGG FLDO, FMNRx2, FMNRy; Rhea 21624, 21625, 21626, 21627; also called FMN reductase; FMN reductase (NADPH dependent); FMN reductase (NADPH); FRP
R08059 (rxn07848): NADP + 5,10-Methylenetetrahydromethanopterin <=> NADPH + 5,10-Methenyltetrahydromethanopterin. EC 1.5.1.-; KEGG R08059; MetaCyc RXN-2883; Rhea 24682, 24683, 24684, 24685
R08510 (rxn12153): NADPH + 2 H+ + gamma-Coniceine <=> NADP + Coniine. EC 1.5.1.-; KEGG R08510; MetaCyc RXN-8982; also called coniceine reductase
RXN-10854.c (rxn12742): NADH + 2 H+ + 5-Aminopentanoate => 2 H2O + NAD + Piperideine. EC 1.5.1.-; MetaCyc RXN-10854; also called Piperideine dehydrogenase
FMN reductase (rxn13930): NADPH + FMN + H+ <=> NADP + FMNH2. EC 1.5.1.-, 1.5.1.29, 1.5.1.38, 1.5.1.39; KEGG R05706; MetaCyc FMNREDUCT-RXN, RXN-12444; BiGG FLDO, FMNRx2, FMNRy; Rhea 21624, 21625, 21626, 21627; also called FMN reductase (NADPH dependent); FMN reductase (NADPH); FMNH2:NADP+ oxidoreductase; FRP; obsolete duplicate of rxn03975, rxn13939
FMN reductase (rxn13939): NADPH + FMN + H+ <=> NADP + FMNH2. EC 1.5.1.-, 1.5.1.29, 1.5.1.38, 1.5.1.39; KEGG R05706; MetaCyc FMNREDUCT-RXN, RXN-12444; BiGG FLDO, FMNRx2, FMNRy; Rhea 21624, 21625, 21626, 21627; also called FMN reductase (NADPH dependent); FMN reductase (NADPH); FMNH2:NADP+ oxidoreductase; FRP; obsolete duplicate of rxn03975, rxn13930
carboxyspermidine:NADP+ oxidoreductase (rxn15947): NADPH + H+ + Putrescine + L-Aspartate4-semialdehyde => H2O + NADP + Carboxyspermidine. EC 1.5.1.-, 1.5.1.43; KEGG R09079; MetaCyc RXN-11566; also called carboxyspermidine dehydrogenase; carboxyspermidine synthase
carboxynorspermidine:NADP+ oxidoreductase (rxn15948): NADPH + H+ + L-Aspartate4-semialdehyde + 1,3-Propanediamine => H2O + NADP + Carboxynorspermidine. EC 1.5.1.-, 1.5.1.43; KEGG R09080; MetaCyc RXN-11565; Rhea 34115, 34116, 34117, 34118; also called carboxynorspermidine dehydrogenase; carboxynorspermidine synthase
ETFCLOS-RXN.c (rxn19680): NADH + H+ + ETF-Oxidized <=> NAD + ETF-Reduced. EC 1.5.1.M1; MetaCyc ETFCLOS-RXN
RXN-2883.c (rxn23813): 5,10-Methylenetetrahydromethanopterin + NAD-P-OR-NOP <=> 5,10-Methenyltetrahydromethanopterin + NADH-P-OR-NOP. EC 1.5.1.-; MetaCyc RXN-2883
RXN-8003.c (rxn24555): 2 cis-4-Hydroxy-D-proline + Acceptor <=> 4 H+ + 2 1-Pyrroline-4-hydroxy-2-carboxylate + Donor-H2. EC 1.5.1.-; MetaCyc RXN-8003; not balanced as written (CPDFORMERROR)
RXN0-6367.c (rxn26379): NADP + H4-MPt <=> NADPH + H+ + 7,8-dihydromonapterin. EC 1.5.1.-, 1.5.1.50; MetaCyc RXN0-6367; Rhea 34847, 34848, 34849, 34850
1.5.1.7-RXN (rxn30566): NAD + Saccharopine => NADH + 2-Oxoglutarate + L-Lysine. EC 1.5.1.7-; not balanced as written (MI:H:1/O:1|CI:-1)
1.5.1.8-RXN (rxn30567): NADP + Saccharopine => NADPH + 2-Oxoglutarate + L-Lysine. EC 1.5.1.8-; not balanced as written (MI:H:1/O:1|CI:-1)
1.5.1.9-RXN (rxn30568): NAD + Saccharopine => NADH + L-Glutamate + Allysine. EC 1.5.1.9-; not balanced as written (MI:H:1/O:1|CI:-1)
RXN-2883.c.metaexp.NAD_NADH (rxn37236): NAD + 5,10-Methylenetetrahydromethanopterin <=> NADH + 5,10-Methenyltetrahydromethanopterin. EC 1.5.1.-; MetaCyc RXN-2883; Rhea 53384, 53385, 53386, 53387
unnamed reaction (rxn47058): H2O + NADP + (2S)-4-{[(1R)-1-carboxy-2-(1H-imidazol-4-yl)ethyl]amino}-2-[(1-carboxyethyl)amino]butanoate <=> NADPH + Pyruvate + 2 H+ + (2S)-2-amino-4-{[(1R)-1-carboxy-2-(1H-imidazol-4-yl)ethyl]amino}butanoate. EC 1.5.1.q; MetaCyc RXN-19816; Rhea 57508, 57509, 57510, 57511
L-proline:NAD+ 2-oxidoreductase (rxn00928): NAD + L-Proline <=> NADH + 2 H+ + 1-Pyrroline-2-carboxylate. EC 1.5.1.1; dG'0 3.0 +/- 1.6 kcal/mol (dGPredictor); KEGG R01246; MetaCyc PYRROLINE-2-CARBOXYLATE-REDUCTASE-RXN; Rhea 20321, 20322, 20323, 20324; also called L-proline:NAD(P)+ 2-oxidoreductase; delta1-pyrroline-2-carboxylate reductase; pyrroline-2-carboxylate reductase
L-proline:NADP+ 2-oxidoreductase (rxn00930): NADP + L-Proline <=> NADPH + 2 H+ + 1-Pyrroline-2-carboxylate. EC 1.5.1.1, 1.5.1.21; dG'0 3.3 +/- 0.0 kcal/mol (openTECR); KEGG R01249; MetaCyc PYRROLINE-2-CARBOXYLATE-REDUCTASE-RXN, RXN-16268; Rhea 20317, 20318, 20319, 20320; also called L-proline:NAD(P)+ 2-oxidoreductase; delta1-pyrroline-2-carboxylate reductase; pyrroline-2-carboxylate reductase
L-Pipecolate:NAD+ 2-oxidoreductase (rxn01578): NAD + L-Pipecolate <=> NADH + 2 H+ + delta1-Piperideine-2-carboxylate. EC 1.5.1.1, 1.5.1.21; dG'0 3.0 +/- 1.6 kcal/mol (dGPredictor); KEGG R02201; MetaCyc RXN-14210; Rhea 30807, 30808, 30809, 30810
L-Pipecolate:NADP+ 2-oxidoreductase (rxn01579): NADP + L-Pipecolate <=> NADPH + 2 H+ + delta1-Piperideine-2-carboxylate. EC 1.5.1.1, 1.5.1.21; dG'0 2.8 +/- 0.3 kcal/mol (openTECR); KEGG R02203; MetaCyc RXN-19250, RXN-8166; BiGG 1PPDCRc; Rhea 12524, 12525, 12526, 12527; also called 1,2-didehydropipecolate reductase; 1,2-didehydropipecolic reductase; P2C reductase; delta1-piperideine-2-carboxylate reductase
pyrroline-2-carboxylate reductase (rxn20646): L-Proline + NAD-P-OR-NOP <=> 2 H+ + 1-Pyrroline-2-carboxylate + NADH-P-OR-NOP. EC 1.5.1.1, 1.5.1.49; MetaCyc PYRROLINE-2-CARBOXYLATE-REDUCTASE-RXN; also called L-proline:NAD(P)+ 2-oxidoreductase; delta1-pyrroline-2-carboxylate reductase
pyrroline-2-carboxylate reductase (rxn37012): NADP + L-Proline <=> NADPH + 2 H+ + 1-Pyrroline-2-carboxylate. EC 1.5.1.1, 1.5.1.21; dG'0 3.3 +/- 0.0 kcal/mol (openTECR); KEGG R01249; MetaCyc PYRROLINE-2-CARBOXYLATE-REDUCTASE-RXN, RXN-16268; Rhea 20317, 20318, 20319, 20320; also called L-proline:NAD(P)+ 2-oxidoreductase; L-proline:NADP+ 2-oxidoreductase; delta1-pyrroline-2-carboxylate reductase; obsolete duplicate of rxn00930
pyrroline-2-carboxylate reductase (rxn37013): NAD + L-Proline <=> NADH + 2 H+ + 1-Pyrroline-2-carboxylate. EC 1.5.1.1; dG'0 3.0 +/- 1.6 kcal/mol (dGPredictor); KEGG R01246; MetaCyc PYRROLINE-2-CARBOXYLATE-REDUCTASE-RXN; Rhea 20321, 20322, 20323, 20324; also called L-proline:NAD(P)+ 2-oxidoreductase; L-proline:NAD+ 2-oxidoreductase; delta1-pyrroline-2-carboxylate reductase; obsolete duplicate of rxn00928
L-Proline:NAD+ 5-oxidoreductase (rxn00929): NADH + 2 H+ + 1-Pyrroline-5-carboxylate => NAD + L-Proline. EC 1.5.1.2; dG'0 -5.7 +/- 2.1 kcal/mol (dGPredictor); KEGG R01248; MetaCyc PYRROLINECARBREDUCT-RXN; BiGG P5CRx, PRO1x, PRO1xm, PUT1; also called 1-pyrroline-5-carboxylate reductase; L-proline oxidase; L-proline-NAD(P)+ 5-oxidoreductase; L-proline:NAD(P)+ 5-oxidoreductase
L-Proline:NADP+ 5-oxidoreductase (rxn00931): NADPH + 2 H+ + 1-Pyrroline-5-carboxylate => NADP + L-Proline. EC 1.5.1.2; dG'0 -6.0 +/- 0.0 kcal/mol (openTECR); KEGG R01251; MetaCyc PYRROLINECARBREDUCT-RXN; BiGG P5CR, PRO3_1; also called 1-pyrroline-5-carboxylate reductase; L-proline oxidase; L-proline-NAD(P)+ 5-oxidoreductase; L-proline:NAD(P)+ 5-oxidoreductase
trans-4-Hydroxy-L-proline:NAD+ 5-oxidoreductase (rxn02356): NADH + 2 H+ + 3-Hydroxy-L-1-pyrroline-5-carboxylate => NAD + trans-4-Hydroxy-L-proline. EC 1.5.1.2; KEGG R03291; BiGG HPROa, HPROx, HPROxm, PRO3_3; also called L-hydroxyproline dehydrogenase (NAD); L-hydroxyproline reductase (NAD); L-hydroxyprolineoxidase-NAD; L-hydroxyprolinereductase-NAD
trans-4-Hydroxy-L-proline:NADP+ 5-oxidoreductase (rxn02358): NADPH + 2 H+ + 3-Hydroxy-L-1-pyrroline-5-carboxylate => NADP + trans-4-Hydroxy-L-proline. EC 1.5.1.2; KEGG R03293; BiGG HPROb, HPROym, PRO3_2; also called L-hydroxyproline dehydrogenase (NADP); L-hydroxyproline reductase (NADP); Pyrroline-5-carboxylate reductase
proline oxidase (rxn13741): L-Proline + Ubiquinone-8 => H+ + 1-Pyrroline-5-carboxylate + Ubiquinol-8. EC 1.5.1.2; BiGG PRO1q
proline oxidase (rxn20650): L-Proline + NAD-P-OR-NOP <=> 2 H+ + 1-Pyrroline-5-carboxylate + NADH-P-OR-NOP. EC 1.5.1.2; MetaCyc PYRROLINECARBREDUCT-RXN; also called 1-pyrroline-5-carboxylate reductase; L-proline oxidase; L-proline-NAD(P)+ 5-oxidoreductase; L-proline:NAD(P)+ 5-oxidoreductase
P5CR (rxn28110): L-Proline + NAD-P-OR-NOP <=> 2 H+ + 1-Pyrroline-5-carboxylate + NADH-P-OR-NOP. EC 1.5.1.2; MetaCyc PYRROLINECARBREDUCT-RXN; also called 1-pyrroline-5-carboxylate reductase; L-proline oxidase; L-proline-NAD(P)+ 5-oxidoreductase; L-proline:NAD(P)+ 5-oxidoreductase; obsolete duplicate of rxn20650, rxn28113
P5CR (rxn28113): L-Proline + NAD-P-OR-NOP <=> 2 H+ + 1-Pyrroline-5-carboxylate + NADH-P-OR-NOP. EC 1.5.1.2; MetaCyc PYRROLINECARBREDUCT-RXN; also called 1-pyrroline-5-carboxylate reductase; L-proline oxidase; L-proline-NAD(P)+ 5-oxidoreductase; L-proline:NAD(P)+ 5-oxidoreductase; obsolete duplicate of rxn20650, rxn28110
P5CR (rxn28114): NADPH + 2 H+ + 1-Pyrroline-5-carboxylate => NADP + L-Proline. EC 1.5.1.2; dG'0 -6.0 +/- 0.0 kcal/mol (openTECR); KEGG R01251; MetaCyc PYRROLINECARBREDUCT-RXN; BiGG P5CR, PRO3_1; also called 1-pyrroline-5-carboxylate reductase; L-Proline:NADP+ 5-oxidoreductase; L-proline oxidase; L-proline-NAD(P)+ 5-oxidoreductase; obsolete duplicate of rxn00931, rxn38909
P5CR (rxn28115): NADH + 2 H+ + 1-Pyrroline-5-carboxylate => NAD + L-Proline. EC 1.5.1.2; dG'0 -5.7 +/- 2.1 kcal/mol (dGPredictor); KEGG R01248; MetaCyc PYRROLINECARBREDUCT-RXN; BiGG P5CRx, PRO1x, PRO1xm, PUT1; also called 1-pyrroline-5-carboxylate reductase; L-Proline:NAD+ 5-oxidoreductase; L-proline oxidase; L-proline-NAD(P)+ 5-oxidoreductase; obsolete duplicate of rxn00929, rxn38910
L-hydroxyproline dehydrogenase (NAD), mitochondrial (rxn30397): NADH + 2 H+ + 3-Hydroxy-L-1-pyrroline-5-carboxylate => NAD + trans-4-Hydroxy-L-proline. EC 1.5.1.2; KEGG R03291; BiGG HPROa, HPROx, HPROxm, PRO3_3; also called L-hydroxyproline dehydrogenase (NAD); L-hydroxyproline reductase (NAD); L-hydroxyprolineoxidase-NAD; L-hydroxyprolinereductase-NAD; obsolete duplicate of rxn02356
L-hydroxyproline dehydrogenase (NADP), mitochondrial (rxn30398): NADPH + 2 H+ + 3-Hydroxy-L-1-pyrroline-5-carboxylate => NADP + trans-4-Hydroxy-L-proline. EC 1.5.1.2; KEGG R03293; BiGG HPROb, HPROym, PRO3_2; also called L-hydroxyproline dehydrogenase (NADP); L-hydroxyproline reductase (NADP); Pyrroline-5-carboxylate reductase; trans-4-Hydroxy-L-proline:NADP+ 5-oxidoreductase; obsolete duplicate of rxn02358
trans-4-Hydroxy-L-proline:NAD+ 5-oxidoreductase (rxn31762): NADH + 2 H+ + 3-Hydroxy-L-1-pyrroline-5-carboxylate <=> NAD + 4-hydroxyproline. EC 1.5.1.2
trans-4-Hydroxy-L-proline:NADP+ 5-oxidoreductase (rxn32054): NADPH + 2 H+ + 3-Hydroxy-L-1-pyrroline-5-carboxylate <=> NADP + 4-hydroxyproline. EC 1.5.1.2
Pyrroline 5 Carboxylate Reductase (rxn33946): NADPH + 2 H+ + 1-Pyrroline-5-carboxylate => NADP + Proline. EC 1.5.1.2; dG'0 -6.0 +/- 0.0 kcal/mol (openTECR)
P5CR (rxn38909): NADPH + 2 H+ + 1-Pyrroline-5-carboxylate => NADP + L-Proline. EC 1.5.1.2; dG'0 -6.0 +/- 0.0 kcal/mol (openTECR); KEGG R01251; MetaCyc PYRROLINECARBREDUCT-RXN; BiGG P5CR, PRO3_1; also called 1-pyrroline-5-carboxylate reductase; L-Proline:NADP+ 5-oxidoreductase; L-proline oxidase; L-proline-NAD(P)+ 5-oxidoreductase; obsolete duplicate of rxn00931, rxn28114
P5CR (rxn38910): NADH + 2 H+ + 1-Pyrroline-5-carboxylate => NAD + L-Proline. EC 1.5.1.2; dG'0 -5.7 +/- 2.1 kcal/mol (dGPredictor); KEGG R01248; MetaCyc PYRROLINECARBREDUCT-RXN; BiGG P5CRx, PRO1x, PRO1xm, PUT1; also called 1-pyrroline-5-carboxylate reductase; L-Proline:NAD+ 5-oxidoreductase; L-proline oxidase; L-proline-NAD(P)+ 5-oxidoreductase; obsolete duplicate of rxn00929, rxn28115
5,6,7,8-tetrahydrofolate:NAD+ oxidoreductase (rxn00684): NAD + Tetrahydrofolate <=> NADH + H+ + Dihydrofolate. EC 1.5.1.3; dG'0 8.6 +/- 0.5 kcal/mol (eQuilibrator); KEGG R00936
bifunctional dihydrofolate reductase-thymidylate synthase 1 / DHFR-TS (THY-1) (rxn00685): NAD + Tetrahydrofolate <=> NADH + 3 H+ + Folate. EC 1.5.1.3; also called 5,6,7,8-Tetrahydrofolate:NAD+ oxidoreductase; not balanced as written (CI:2)
5,6,7,8-tetrahydrofolate:NADP+ oxidoreductase (rxn00686): NADP + Tetrahydrofolate <=> NADPH + H+ + Dihydrofolate. EC 1.5.1.3; dG'0 4.5 +/- 1.5 kcal/mol (openTECR); KEGG R00939; MetaCyc DIHYDROFOLATEREDUCT-RXN, RXN-19329; BiGG DFR1_1, DFR1_2, DHFR, DHFRi, DHFRim; Rhea 15009, 15010, 15011, 15012; also called 7,8-dihydrofolate reductase; Dihydrofolate reductase; NADPH-dihydrofolate reductase; Tetrahydrofolate dehydrogenase
R_5_6_7_8_Tetrahydrofolate_NADP__oxidoreductase (rxn00687): NADP + Tetrahydrofolate <=> NADPH + 3 H+ + Folate. EC 1.5.1.3; also called 5,6,7,8-Tetrahydrofolate:NADP+ oxidoreductase; R_5_6_7_8_Tetrahydrofolate_NADP_oxidoreductase; not balanced as written (CI:2)
dihydrofolate:NAD+ oxidoreductase (rxn01601): NAD + Dihydrofolate <=> NADH + H+ + Folate. EC 1.5.1.3; KEGG R02235
dihydrofolate:NADP+ oxidoreductase (rxn01602): NADP + Dihydrofolate <=> NADPH + H+ + Folate. EC 1.5.1.3; KEGG R02236; MetaCyc RXN-22709; BiGG DHFOR2, FOLR2; Rhea 31103, 31104, 31105, 31106; also called dihydropholate reductase; folate reductase
5,6,7,8-tetrahydrofolate:NADP+ oxidoreductase (rxn12649): 2 NADPH + 2 H+ + Folate <=> 2 NADP + Tetrahydrofolate. EC 1.5.1.3; KEGG R00940; BiGG DHFOR3
5,6,7,8-tetrahydrofolate:NAD+ oxidoreductase (rxn14120): 2 NAD + Tetrahydrofolate <=> 2 NADH + 2 H+ + Folate. EC 1.5.1.3; KEGG R00937
Dihydrofolate reductase (rxn27793): NADP + Tetrahydrofolate <=> NADPH + H+ + Dihydrofolate. EC 1.5.1.3; dG'0 4.5 +/- 1.5 kcal/mol (openTECR); KEGG R00939; MetaCyc DIHYDROFOLATEREDUCT-RXN, RXN-19329; BiGG DFR1_1, DFR1_2, DHFR, DHFRi, DHFRim; Rhea 15009, 15010, 15011, 15012; also called 5,6,7,8-tetrahydrofolate:NADP+ oxidoreductase; 7,8-dihydrofolate reductase; NADPH-dihydrofolate reductase; Tetrahydrofolate dehydrogenase; obsolete duplicate of rxn00686, rxn30104
DIHYDROFOLATEREDUCT-RXN.m (rxn30104): NADP + Tetrahydrofolate <=> NADPH + H+ + Dihydrofolate. EC 1.5.1.3; dG'0 4.5 +/- 1.5 kcal/mol (openTECR); KEGG R00939; MetaCyc DIHYDROFOLATEREDUCT-RXN, RXN-19329; BiGG DFR1_1, DFR1_2, DHFR, DHFRi, DHFRim; Rhea 15009, 15010, 15011, 15012; also called 5,6,7,8-tetrahydrofolate:NADP+ oxidoreductase; 7,8-dihydrofolate reductase; Dihydrofolate reductase; NADPH-dihydrofolate reductase; obsolete duplicate of rxn00686, rxn27793
5,6,7,8-Tetrahydrofolate:NAD+ oxidoreductase (rxn32434): NADH + H+ + Dihydrofolate <=> NAD + Tetrahydrofolate. EC 1.5.1.3; dG'0 -8.6 +/- 0.5 kcal/mol (eQuilibrator); KEGG R00936; obsolete duplicate of rxn00684
unnamed reaction (rxn41508): NADP + THF-GLU-N <=> NADPH + H+ + DIHYDROFOLATE-GLU-N. EC 1.5.1.3; MetaCyc DIHYDROFOLATEREDUCT-RXN
5,10-methylenetetrahydrofolate:NADP+ oxidoreductase (rxn00907): NADP + 5-10-Methylenetetrahydrofolate <=> NADPH + 5-10-Methenyltetrahydrofolate. EC 1.5.1.5; dG'0 1.2 +/- 0.0 kcal/mol (openTECR); KEGG R01220; MetaCyc METHYLENETHFDEHYDROG-NADP-RXN; BiGG ADE3_1, MIS1_1, MTHFD, MTHFDm; Rhea 22812, 22813, 22814, 22815; also called 5,10-methylenetetrahydrofolate dehydrogenase; 5,10-methylenetetrahydrofolate:NADP oxidoreductase; Methylenetetrahydrofolate dehydrogenase; Methylenetetrahydrofolate dehydrogenase (NADP+)
Methylenetetrahydrofolate dehydrogenase (rxn30158): NADP + 5-10-Methylenetetrahydrofolate <=> NADPH + 5-10-Methenyltetrahydrofolate. EC 1.5.1.5; dG'0 1.2 +/- 0.0 kcal/mol (openTECR); KEGG R01220; MetaCyc METHYLENETHFDEHYDROG-NADP-RXN; BiGG ADE3_1, MIS1_1, MTHFD, MTHFDm; Rhea 22812, 22813, 22814, 22815; also called 5,10-methylenetetrahydrofolate dehydrogenase; 5,10-methylenetetrahydrofolate:NADP oxidoreductase; 5,10-methylenetetrahydrofolate:NADP+ oxidoreductase; Methylenetetrahydrofolate dehydrogenase (NADP+); obsolete duplicate of rxn00907, rxn32777
Methylenetetrahydrofolate dehydrogenase (NADP+) (rxn32777): NADPH + 5-10-Methenyltetrahydrofolate <=> NADP + 5-10-Methylenetetrahydrofolate. EC 1.5.1.5; dG'0 -1.2 +/- 0.0 kcal/mol (openTECR); KEGG R01220; MetaCyc METHYLENETHFDEHYDROG-NADP-RXN; BiGG ADE3_1, MIS1_1, MTHFD, MTHFDm; Rhea 22812, 22813, 22814, 22815; also called 5,10-methylenetetrahydrofolate dehydrogenase; 5,10-methylenetetrahydrofolate:NADP oxidoreductase; 5,10-methylenetetrahydrofolate:NADP+ oxidoreductase; Methylenetetrahydrofolate dehydrogenase; obsolete duplicate of rxn00907, rxn30158
unnamed reaction (rxn47599): NADP + METHYLENE-THF-GLU-N <=> NADPH + 5-10-METHENYL-THF-GLU-N. EC 1.5.1.5; MetaCyc METHYLENETHFDEHYDROG-NADP-RXN
10-formyltetrahydrofolate:NADP+ oxidoreductase (rxn00688): H2O + NADP + 10-Formyltetrahydrofolate => NADPH + CO2 + H+ + Tetrahydrofolate. EC 1.5.1.6; KEGG R00941; MetaCyc FORMYLTETRAHYDROFOLATE-DEHYDROGENASE-RXN; Rhea 10180, 10181, 10182, 10183; also called 10-formyl tetrahydrofolate:NADP oxidoreductase; 10-formyl-H2PtGlu:NADP oxidoreductase; 10-formyl-H4folate dehydrogenase; 10-formyltetrahydrofolate dehydrogenase
unnamed reaction (rxn47501): H2O + NADP + FORMYL-THF-GLU-N <=> NADPH + CO2 + H+ + THF-GLU-N. EC 1.5.1.6; MetaCyc FORMYLTETRAHYDROFOLATE-DEHYDROGENASE-RXN
N6-(L-1,3-Dicarboxypropyl)-L-lysine:NAD+ oxidoreductase (L-lysine-forming) (rxn00510): H2O + NAD + Saccharopine <=> NADH + 2-Oxoglutarate + L-Lysine + H+. EC 1.5.1.7; dG'0 8.7 +/- 0.0 kcal/mol (openTECR); KEGG R00715; MetaCyc 1.5.1.7-RXN; BiGG LYS1, SACCD2; Rhea 12440, 12441, 12442, 12443; also called (L-lysine-forming); 6-N-(L-1,3-dicarboxypropyl)-L-lysine:NAD+ oxidoreductase (L-lysine-forming); N6-(glutar-2-yl)-L-lysine:NAD oxidoreductase (L-lysine-forming); Saccharopine dehydrogenase [NAD+, L-lysine-forming]
N6-(L-1,3-Dicarboxypropyl)-L-lysine:NADP+ oxidoreductase (L-lysine-forming) (rxn00511): H2O + NADP + Saccharopine <=> NADPH + 2-Oxoglutarate + L-Lysine + H+. EC 1.5.1.8; dG'0 8.9 +/- 2.1 kcal/mol (dGPredictor); KEGG R00716; MetaCyc 1.5.1.8-RXN; Rhea 19373, 19374, 19375, 19376; also called (L-lysine-forming); 6-N-(L-1,3-dicarboxypropyl)-L-lysine:NADP+ oxidoreductase (L-lysine-forming); L-lysine-alpha-ketoglutarate reductase; lysine-2-oxoglutarate reductase
lysine-2-oxoglutarate reductase (rxn17246): H2O + NADP + Saccharopine <=> NADPH + 2-Oxoglutarate + L-Lysine + H+. EC 1.5.1.8; dG'0 8.9 +/- 2.1 kcal/mol (dGPredictor); KEGG R00716; MetaCyc 1.5.1.8-RXN; Rhea 19373, 19374, 19375, 19376; also called (L-lysine-forming); 6-N-(L-1,3-dicarboxypropyl)-L-lysine:NADP+ oxidoreductase (L-lysine-forming); L-lysine-alpha-ketoglutarate reductase; N6-(L-1,3-Dicarboxypropyl)-L-lysine:NADP+ oxidoreductase (L-lysine-forming); obsolete duplicate of rxn00511, rxn37893
1.5.1.8-RXN.e (rxn37893): H2O + NADP + Saccharopine <=> NADPH + 2-Oxoglutarate + L-Lysine + H+. EC 1.5.1.8; dG'0 8.9 +/- 2.1 kcal/mol (dGPredictor); KEGG R00716; MetaCyc 1.5.1.8-RXN; Rhea 19373, 19374, 19375, 19376; also called (L-lysine-forming); 6-N-(L-1,3-dicarboxypropyl)-L-lysine:NADP+ oxidoreductase (L-lysine-forming); L-lysine-alpha-ketoglutarate reductase; N6-(L-1,3-Dicarboxypropyl)-L-lysine:NADP+ oxidoreductase (L-lysine-forming); obsolete duplicate of rxn00511, rxn17246
N6-(L-1,3-Dicarboxypropyl)-L-lysine:NAD+ oxidoreductase (rxn01662): H2O + NAD + Saccharopine <=> NADH + L-Glutamate + H+ + Allysine. EC 1.5.1.9; KEGG R02313; MetaCyc 1.5.1.9-RXN; Rhea 24520, 24521, 24522, 24523; also called (L-glutamate-forming); 6-N-(L-1,3-dicarboxypropyl)-L-lysine:NAD+ oxidoreductase (L-glutamate-forming); N6-(L-1,3-Dicarboxypropyl)-L-lysine:NAD+ oxidoreductase (L-glutamate-forming); N6-(L-1,3-dicarboxypropyl)-L-lysine:NAD+ oxidoreductase (L-glutamate-forming)
saccharopine dehydrogenase (NAD+, L-glutamate-forming) (rxn17247): H2O + NAD + Saccharopine <=> NADH + L-Glutamate + H+ + Allysine. EC 1.5.1.9; KEGG R02313; MetaCyc 1.5.1.9-RXN; Rhea 24520, 24521, 24522, 24523; also called (L-glutamate-forming); 6-N-(L-1,3-dicarboxypropyl)-L-lysine:NAD+ oxidoreductase (L-glutamate-forming); N6-(L-1,3-Dicarboxypropyl)-L-lysine:NAD+ oxidoreductase; N6-(L-1,3-Dicarboxypropyl)-L-lysine:NAD+ oxidoreductase (L-glutamate-forming); obsolete duplicate of rxn01662
N6-(L-1,3-Dicarboxypropyl)-L-lysine:NADP+ oxidoreductase (rxn01663): H2O + NADP + Saccharopine <=> NADPH + L-Glutamate + H+ + Allysine. EC 1.5.1.10; KEGG R02315; MetaCyc RXN3O-127; BiGG LYS9, SACCD1; Rhea 10020, 10021, 10022, 10023; also called 6-N-(L-1,3-dicarboxypropyl)-L-lysine:NADP+ oxidoreductase (L-glutamate-forming); N6-(L-1,3-dicarboxypropyl)-L-lysine:NADP+ oxidoreductase (L-glutamate-forming); Saccharopine dehydrogenase [NADP+, L-glutamate-forming]; aminoadipate semialdehyde-glutamate reductase
N2-(D-1-carboxyethyl)-L-arginine:NAD+ oxidoreductase (L-arginine-forming) (rxn00402): H2O + NAD + Octopine <=> NADH + Pyruvate + L-Arginine + H+. EC 1.5.1.11; dG'0 7.5 +/- 0.0 kcal/mol (openTECR); KEGG R00562; MetaCyc 1.5.1.11-RXN; Rhea 16285, 16286, 16287, 16288; also called 2-N-(D-1-carboxyethyl)-L-arginine:NAD+ oxidoreductase (L-arginine-forming); D-octopine dehydrogenase; D-octopine synthase; N2-(D-1-carboxyethyl)-L-arginine:NADP+ oxidoreductase
D-octopine dehydrogenase (rxn19376): H2O + Octopine + Acceptor <=> Pyruvate + L-Arginine + Donor-H2. EC 1.5.1.11; MetaCyc D-OCTOPINE-DEHYDROGENASE-RXN; also called D-octopine synthase; not balanced as written (CPDFORMERROR)
D-octopine dehydrogenase (rxn19377): H2O + Octopine + Acceptor <=> Pyruvate + L-Arginine + Donor-H2. EC 1.5.1.11; MetaCyc D-OCTOPINE-DEHYDROGENASE-RXN; also called D-octopine synthase; not balanced as written (CPDFORMERROR); obsolete duplicate of rxn19376
(S)-1-pyrroline-5-carboxylate:NAD+ oxidoreductase (rxn00503): 2 H2O + NAD + 1-Pyrroline-5-carboxylate => NADH + L-Glutamate + H+. EC 1.5.1.12; KEGG R00707; MetaCyc PYRROLINECARBDEHYDROG-RXN, RXN-11632; BiGG P5CD, P5CDm, U41; Rhea 16417, 16418, 16419, 16420; also called 1-pyrroline-5-carboxylate dehydrogenase; 1-pyrroline-5-carboxylatedehydrogenase; Hypothetical enzyme; L-1-Pyrroline-5-carboxylate:NAD+ oxidoreductase
(S)-1-pyrroline-5-carboxylate:NADP+ oxidoreductase (rxn00504): 2 H2O + NADP + 1-Pyrroline-5-carboxylate => NADPH + L-Glutamate + H+. EC 1.5.1.12; KEGG R00708; MetaCyc RXN-11632; Rhea 24882, 24883, 24884, 24885; also called (S)-1-pyrroline-5-carboxylate:NAD+ oxidoreductase; 1-pyrroline dehydrogenase; 1-pyrroline-5-carboxylate dehydrogenase; 1-pyrroline-5-carboxylate:NAD+ oxidoreductase
L-1-Pyrroline-3-hydroxy-5-carboxylate:NAD+ oxidoreductase (rxn03071): 2 H2O + NAD + 3-Hydroxy-L-1-pyrroline-5-carboxylate <=> NADH + H+ + 4-Hydroxy-L-glutamate. EC 1.5.1.12; KEGG R04444; MetaCyc HYDROXYPYRROLINEDEH-RXN; BiGG HP5CD, PHCD; also called 3-hydroxy-1-pyrroline-5-carboxylate dehydrogenase; L-1-pyrroline-3-hydroxy-5-carboxylatedehydrogenase; pyrroline-hydroxy-carboxylate dehydrogenase